NLK (nemo-like kinase)
Signalling relations curated in SPIKE. Organism: Homo sapiens.

Upstream: MIR181D inhibits (-) NLK. Luciferase activity assay [Ji 2009, PMID 19585654]
Upstream: MIR181C inhibits (-) NLK. Luciferase activity assay [Ji 2009, PMID 19585654]
Upstream: MAP3K7 regulates (effect not stated) NLK by phosphorylation. Extracted automatically from Kegg XML filespath:hsa04310
Upstream: HIPK2 activates (+) NLK by phosphorylation [Kanei-Ishii 2004, PMID 15082531]
Upstream: MAP3K7 activates (+) NLK. Extracted automatically from Kegg XML filespath:hsa04520 [van Dijk 2000, PMID 11071635] [Lin 2001, PMID 11404460] [Kanei-Ishii 2004, PMID 15082531] [Thmmes 1999, PMID 10377264] [Gaughan 2005, PMID 15640443] [Ishitani 1999, PMID 10391247] [Blume-Jensen 1993, PMID 7693453] [Yoshida 2000, PMID 10823839] [Henkler 2003, PMID 12709429]
Downstream: NLK inhibits (-) MYB by phosphorylation [Kanei-Ishii 2004, PMID 15082531] [Ishitani 2003, PMID 12482967]
Downstream: NLK inhibits (-) LEF/TCF-BETA CATENIN by phosphorylation, acting on TCF7L2 [Yasuda 2003, PMID 12901858]
Downstream: NLK inhibits (-) LEF/TCFs by phosphorylation, acting on TCF7L2 [Yasuda 2003, PMID 12901858]
Downstream: NLK inhibits (-) LEF1 by phosphorylation [Ishitani 2003, PMID 12556497]
Downstream: NLK inhibits (-) TCF4 by phosphorylation [Ishitani 2003, PMID 12556497]
Interacts with: LEF1 [PMID 12556497]; SMG6 (IP) [PMID 16713569]; DLAT (IP) [PMID 16713569]; STAT3 (Y2H) [PMID 17145710]; ATXN1 (IP) [PMID 16713569]; MYB (Y2H) [PMID 17145710]; MAP3K7 (Y2H) [PMID 17145710]; DAAM1 [PMID 12556497]; CTNNAL1 (IP) [PMID 16713569]